EC 2.7.4.25, (d)CMP kinase (SABIO-RK enzyme)
Other names: ATP:(d)CMP phosphotransferase; prokaryotic cytidylate kinase; deoxycytidylate kinase; dCMP kinase; deoxycytidine monophosphokinase
Class: Transferases > Transferring phosphorous-containing groups > Phosphotransferases with a phosphate group as acceptor

Reactions measured:
- ATP + CMP <-> ADP + CDP
- ATP + dCMP <-> ADP + dCDP
- ATP + UMP <-> ADP + UDP